THAP9 (Homo sapiens): relations recorded in Comparative Toxicogenomics Database
This database curates links between chemicals and genes. Its gene-to-gene pairs are inferred by rule, often only because both genes are linked to the same chemical, so the cited papers may not show a direct effect.

THAP9 has its expression controlled by NOG [PMID 27188386].
THAP9 has its state changed by OGA.
THAP9 is affected by N(alpha)-methyl-L-tryptophan [PMID 31054353]; aflatoxin B1 [PMID 27153756]; all-trans-retinoic acid [PMID 21934132]; bisphenol A [PMID 31715268]; clothianidin [PMID 31626844]; copper(II) oxide [PMID 25470785]; cyclosporin A [PMID 25562108]; dicrotophos [PMID 28302478]; dorsomorphin [PMID 27188386]; entinostat [PMID 27188386]; enzyme inhibitor [PMID 23301498]; ethyl methanesulfonate [PMID 23649840]; folic acid [PMID 21867686]; leflunomide [PMID 28988120]; methyl methanesulfonate [PMID 23649840]; methylmercury chloride [PMID 28001369]; panobinostat [PMID 26272509, 27188386]; phenylmercury acetate [PMID 26272509, 27188386]; sunitinib [PMID 31533062]; trichostatin A [PMID 24935251, 26272509, 27188386]; valproic acid [PMID 23179753, 24383497, 24935251, 25979313, 26272509, 27188386 and 1 more].